Pathway figure: PIKKs-related signaling pathway in the aging brain
Paper: Aging Neurovascular Unit and Potential Role of DNA Damage and Repair in Combating Vascular and Neurodegenerative Disorders. Yan Li, et al. Front Neurosci. 2019;13:778. PMC6694749, F5
Candidate Homo sapiens genes, from OCR of the figure and alias matching: SSB, ATMIN, ATM, ATR, MDC1, BRCA1, NRF1
Candidate Mus musculus genes, from OCR of the figure and alias matching: Ssb, Atmin, Atm, Atr, Mdc1, Brca1, Nrf1

Caption: PIKKs-related signaling pathway in the aging brain. There are three types of phosphoinositide 3-kinase (PI3K)-related kinases (PIKKs) DNA-dependent protein kinase including ataxia-telangiectasia mutated (ATM), DNA protein kinase catalytic subunit (DNA-PKcs) and taxia-telangiectasia and Rad-3-related (ATR). ATM can be activated by double-strand breaks (DSB) and it phosphorylates a multitude of substrates, including nuclear respiratory factor 1 (NRF1), H2A histone family member X (H2AX), mediator of DNA damage checkpoint protein 1 (MDC1), p53-binding protein 1 (53BP1), breast cancer type 1 susceptibility protein (BRCA1) and MRE11/RAD50/NBS1 (MRN). As an interactor of ATM, ATMIN plays important role in its response to oxidative stress and aging related DNA damage. DNA-PKcs is required to form an active DNA-PK complex with Ku70/80. ATR is activated by single-strand breaks (SSB) and replication arrest. In aging and AD brain, all these DNA damage response pathways have been shown to progressively decline.
